TEAD4 (TEA domain family member 4)
Signalling relations curated in SPIKE. Organism: Homo sapiens.

- Interacts with: WWTR1 (IP) [PMID 16189514]; TAFAZZIN (Y2H) [PMID 16189514]; CCDC85B (Y2H) [PMID 16189514]